MNXR156691: Exchange of ArgGluPro

Reaction: Arginyl-Glutamyl-Proline [side 1] = Arginyl-Glutamyl-Proline [side 2]
Mass and charge balanced. Transport between compartments.
Compounds:
- Arginyl-Glutamyl-Proline (MNXM744626; biggM:argglupro), C16H28N6O6, charge 0, SMILES NC(=[NH2+])NCCC[C@@H](N)C(=O)N[C@@H](CCC(=O)[O-])C(=O)N1CCC[C@@H]1C(=O)O

The same reaction in each source database:
- BiGG EX_argglupro_e (Exchange of ArgGluPro): Arginyl-Glutamyl-Proline [model boundary] = Arginyl-Glutamyl-Proline [extracellular]
